Organism: Homo sapiens
Source: CollecTRI2
Regulator class: candidate transcription cofactor
Content: signed links from curated resources and from text mining of abstracts (ExTRI2); counts in brackets are statements of an increase or a decrease

Targets with no sign in the literature, given a positive sign by the database's default rules (1):
- TSPY1 (testis specific protein Y-linked 1): ExTRI2; PMID 10773691

Regulator: TSPY2 (testis specific protein Y-linked 2)
